Organism: Ralstonia nicotianae (strain ATCC BAA-1114 / GMI1000) (Ralstonia solanacearum)

Sub-pathway: L-isoleucine from 2-oxobutanoate
Step 2 of 4: Ketol-acid reductoisomerase (NADP(+)), gene ilvC (RSc2075), UniProt Q8XXN8, EC 1.1.1.86
  (2R)-2,3-dihydroxy-3-methylbutanoate + NADP(+) = (2S)-2-acetolactate + NADPH + H(+) [RHEA:22068]
  (2R,3R)-2,3-dihydroxy-3-methylpentanoate + NADP(+) = (S)-2-ethyl-2-hydroxy-3-oxobutanoate + NADPH + H(+) [RHEA:13493]
  Cofactors: Mg(2+)
  Evidence for the pathway: by sequence model
Step 3 of 4: Dihydroxy-acid dehydratase, gene ilvD (RSc2412), UniProt Q8XWR1, EC 4.2.1.9
  (2R)-2,3-dihydroxy-3-methylbutanoate => 3-methyl-2-oxobutanoate + H2O [RHEA:24809]
  (2R,3R)-2,3-dihydroxy-3-methylpentanoate => (S)-3-methyl-2-oxopentanoate + H2O [RHEA:27694]
  Cofactors: [2Fe-2S] cluster, Mg(2+)
  Evidence for the pathway: by sequence model

Pathway: L-isoleucine biosynthesis (amino-acid biosynthesis) in Ralstonia nicotianae (strain ATCC BAA-1114 / GMI1000) (Ralstonia solanacearum).
